AMP biosynthesis via de novo pathway in Bdellovibrio bacteriovorus (strain ATCC 15356 / DSM 50701 / NCIMB 9529 / HD100)

Class: Purine metabolism

Sub-pathway: AMP from IMP
Step 1 of 2: Adenylosuccinate synthetase, gene purA (Bd1460), UniProt Q6MN06, EC 6.3.4.4
  IMP + L-aspartate + GTP = N(6)-(1,2-dicarboxyethyl)-AMP + GDP + phosphate + 2 H(+) [RHEA:15753]
  Cofactors: Mg(2+)
  Location: Cytoplasm
  Function: Plays an important role in the de novo pathway of purine nucleotide biosynthesis. Catalyzes the first committed step in the biosynthesis of AMP from IMP.
  Evidence for the pathway: by sequence model
